A KEGG ortholog group

Pathways:
C-type lectin receptor signaling pathway (map04625)
TNF signaling pathway (map04668)

Functional classification:
KEGG Orthology (KO) > Brite Hierarchies > Protein families: genetic information processing > Transcription factors
KEGG Orthology (KO) > Brite Hierarchies > Protein families: genetic information processing > Chaperones and folding catalysts
Transcription factors > Eukaryotic type > beta-Scaffold factors with minor groove contacts > RHR (Rel homology region) Ankyrin only
Chaperones and folding catalysts > Other chaperones and cochaperones > Others

Name of this ortholog: B-cell CLL/lymphoma 3 protein
KEGG ortholog K09258
Symbol: BCL3

Genes in model organisms:
Homo sapiens (human): BCL3
Mus musculus (house mouse): Bcl3
Rattus norvegicus (rat): Bcl3
Danio rerio (zebrafish): bcl3

References:
Massoumi R et al. Cyld inhibits tumor cell proliferation by blocking Bcl-3-dependent NF-kappaB signaling. Cell 125:665-77 (2006) doi:10.1016/j.cell.2006.03.041
Ohno H et al. The candidate proto-oncogene bcl-3 is related to genes implicated in cell lineage determination and cell cycle control. Cell 60:991-7 (1990) PMID:2180580
